Urate degradation in Schizosaccharomyces pombe (strain 972 / ATCC 24843) (Fission yeast)

Class: Purine metabolism

Sub-pathway: (S)-allantoin from urate
Step 1 of 3: Uricase, gene SPCC1223.09, UniProt O74409, EC 1.7.3.3
  urate + O2 + H2O = 5-hydroxyisourate + H2O2 [RHEA:21368] PMID:4020341
  Location: Peroxisome. Cytoplasm. Nucleus
